MIBiG BGC0000031: borrelidin

Organism: Streptomyces parvulus (NCBI taxon 146923)
Biosynthetic class: PKS, Type I
Locus: AJ580915.1. Evidence linking the locus to the compound: Knock-out studies
Annotation: completeness complete, quality questionable.

Compounds
- borrelidin: C28H43NO6, 489.3000 Da; SMILES O=C1C[C@H](O)[C@@H](C)C[C@@H](C)C[C@@H](C)C[C@H](C)[C@@H](O)/C(C#N)=C\C=C\C[C@H]([C@H]2CCC[C@H]2C(O)=O)O1; bioactivity: Cytotoxicity; structure evidence: NMR [doi:10.1111/j.1365-2958.2004.04090.x]; Mass spectrometry [doi:10.1111/j.1365-2958.2004.04090.x]; database ids npatlas:NPA011087

Assembly line
Module A0 on borA1 (PKS modular starter): acyltransferase - ACP
Module 1 on borA2 (PKS modular): ketosynthase - acyltransferase - ketoreductase - ACP
Module 2 on borA3 (PKS modular): ketosynthase - acyltransferase - ketoreductase - dehydratase - ACP
Module 3 on borA3 (PKS modular): ketosynthase - acyltransferase - ketoreductase - dehydratase - ACP
Module 4 on borA4 (PKS modular): ketosynthase - acyltransferase - ketoreductase - ACP
Module 5 on borA5 (PKS modular): ketosynthase - acyltransferase - ketoreductase - dehydratase - enoylreductase - ACP
Module 6 on borA6 (PKS modular): ketosynthase - acyltransferase - ketoreductase - ACP

Genes, in cluster order
- CAE45653.1: hypothetical protein
- CAE45654.1: hypothetical protein
- CAE45655.1: hypothetical protein
- CAE45656.1: hypothetical protein. predicted role: regulatory
- CAE45657.1: hypothetical protein. predicted role: biosynthetic, additional; domains PF00561, Abhydrolase_6
- CAE45658.1: hypothetical protein
- CAE45659.1: hypothetical protein. predicted role: other
- borB (CAE45660.1): thioesterase type II. predicted role: biosynthetic, additional; domain order Thioesterase
- borC (CAE45661.1): putative ketoreductase. predicted role: biosynthetic, additional; domain order PKS_KR
- borD (CAE45662.1): putative ketoreductase. predicted role: biosynthetic, additional
- borE (CAE45663.1): putative muconate cyclo-isomerase/lactamase. predicted role: biosynthetic, additional
- borF (CAE45664.1): hypothetical protein. predicted role: biosynthetic, additional; domains PF00561, Abhydrolase_6
- borG (CAE45665.1): putative acetolactate synthase. predicted role: biosynthetic, additional; domains TPP_enzyme_N, TPP_enzyme_C
- borH (CAE45666.1): putative dehydratase
- borA1 (CAE45667.1): borrelidin polyketide synthase, type I. predicted role: biosynthetic, additional; domain order PKS_AT - ACP - PKS_Docking_Cterm
- borA2 (CAE45668.1): borrelidin polyketide synthase, type I. predicted role: biosynthetic; domain order PKS_Docking_Nterm - PKS_KS(Modular-KS) - PKS_AT - PKS_KR - PKS_PP - PKS_Docking_Cterm
- borA3 (CAE45669.1): borrelidin polyketide synthase, type I. predicted role: biosynthetic; domain order PKS_Docking_Nterm - PKS_KS(Modular-KS) - PKS_AT - PKS_DH - PKS_KR - ACP - PKS_KS(Modular-KS) - PKS_AT - PKS_DH - PKS_KR - ACP - PKS_Docking_Cterm
- borA4 (CAE45670.1): borrelidin polyketide synthase, type I. predicted role: biosynthetic; domain order PKS_Docking_Nterm - PKS_KS(Modular-KS) - PKS_AT - PKS_KR - PKS_PP - PKS_Docking_Cterm
- borA5 (CAE45671.1): borrelidin polyketide synthase, type I. predicted role: biosynthetic; domain order PKS_Docking_Nterm - PKS_KS(Modular-KS) - PKS_AT - PKS_DH - PKS_ER - PKS_KR - PKS_PP - PKS_Docking_Cterm
- borA6 (CAE45672.1): Borrelidin polyketide synthase, type I. predicted role: biosynthetic; domain order PKS_Docking_Nterm - PKS_KS(Modular-KS) - PKS_AT - PKS_KR - PKS_PP - Thioesterase
- borI (CAE45673.1): putative cytochrome P450. predicted role: biosynthetic, additional; domains p450
- borJ (CAE45674.1): putative aminotransferase. predicted role: biosynthetic, additional; domain order Aminotran_3
- borK (CAE45675.1): putative oxidoreductase. predicted role: biosynthetic, additional; domain order PKS_ER
- borL (CAE45676.1): hypothetical protein
- borM (CAE45677.1): putative dehydrogenase. predicted role: biosynthetic, additional
- borN (CAE45678.1): putative 2-hydroxyhept-2,4-diene-1,7-dioate isomerase
- borO (CAE45679.1): Threonyl-tRNA synthetase. predicted role: other
- CAE45680.1: hypothetical protein
- CAE45681.1: hypothetical protein
- CAE45682.1: hypothetical protein
- CAE45683.1: hypothetical protein
- CAE45684.1: hypothetical protein
- CAE45685.1: hypothetical protein
- CAE45686.1: hypothetical protein
- CAE45687.1: hypothetical protein
- CAE45688.1: hypothetical protein
- CAE45689.1: hypothetical protein. predicted role: biosynthetic, additional
- CAE45690.1: hypothetical protein. domain order Polyketide_cyc
- CAE45691.1: hypothetical protein
- CAE45692.1: hypothetical protein. predicted role: biosynthetic, additional; domains Aldedh
- CAE45693.1: hypothetical protein. predicted role: biosynthetic, additional; domains ADH_N, ADH_zinc_N
- CAE45694.1: hypothetical protein
- CAE45695.1: hypothetical protein

References: doi:10.1111/j.1365-2958.2004.04090.x, doi:10.7164/antibiotics.50.671